Organism: Homo sapiens
Category: Metabolite Pathway / Metabolic

Description:
Phosphatidylcholines (PC) are a class of phospholipids that incorporate a phosphocholine headgroup into a diacylglycerol backbone. They are the most abundant phospholipid in eukaryotic cell membranes and has both structural and signalling roles. In eukaryotes, there exist two phosphatidylcholine biosynthesis pathways: the Kennedy pathway and the methylation pathway. The Kennedy pathway begins with the direct phosphorylation of free choline into phosphocholine followed by conversion into CDP-choline and subsequently phosphatidylcholine. It is the major synthesis route in animals. The methylation pathway involves the 3 successive methylations of phosphatidylethanolamine to form phosphatidylcholine. The first reaction of the Kennedy pathway involves the cytosol-localized enzyme choline/ethanolamine kinase catalyzing the conversion of choline into phosphocholine. Second, choline-phosphate cytidylyltransferase, localized to the endoplasmic reticulum membrane, catalyzes the conversion of phosphocholine to CDP-choline. Last, choline/ethanolaminephosphotransferase catalyzes phosphatidylcholine biosynthesis from CDP-choline. It requires either magnesium or manganese ions as cofactors. A parallel Kennedy pathway forms phosphatidylethanolamine from ethanolamine - the only difference being a different enzyme, ethanolamine-phosphate cytidylyltransferase, catalyzing the second step. Phosphatidylethanolamine is also synthesized from phosphatidylserine in the mitochondrial membrane by phosphatidylserine decarboxylase. Phosphatidylethanolamine funnels into the methylation pathway in which phosphatidylethanolamine N-methyltransferase (PEMT) then catalyzes three sequential N-methylation steps to convert phosphatidylethanolamine to phosphatidylcholine. PEMT uses S-adenosyl-L-methionine as a methyl donor.

Reactions:
1. PS(11M3/9D3) => Carbon dioxide + PE(11M3/9D3); catalysed by Phosphatidylserine decarboxylase proenzyme (PISD)
2. PE(11M3/9D3) + S-Adenosylmethionine => S-Adenosylhomocysteine + PE-NMe(11M3/9D3); catalysed by Phosphatidylethanolamine N-methyltransferase (PEMT)
3. PE-NMe(11M3/9D3) + S-Adenosylmethionine => PE-NMe2(11M3/9D3) + S-Adenosylhomocysteine; catalysed by Phosphatidylethanolamine N-methyltransferase (PEMT); EC 2.1.1.71
4. PE-NMe2(11M3/9D3) + S-Adenosylmethionine => S-Adenosylhomocysteine + PC(11M3/9D3); catalysed by Phosphatidylethanolamine N-methyltransferase (PEMT); EC 2.1.1.71
5. Ethanolamine + Adenosine triphosphate => Adenosine diphosphate + Hydrogen Ion + O-Phosphoethanolamine; catalysed by Choline kinase alpha (CHKA); EC 2.7.1.82
6. Cytidine triphosphate + O-Phosphoethanolamine => CDP-Ethanolamine + Pyrophosphate; catalysed by Ethanolamine-phosphate cytidylyltransferase (PCYT2); EC 2.7.7.14
7. CDP-Ethanolamine + DG(11M3/9D3/0:0) => Cytidine monophosphate + PE(11M3/9D3); catalysed by Choline/ethanolaminephosphotransferase 1 (CEPT1)
8. Choline + Adenosine triphosphate => Adenosine diphosphate + Phosphorylcholine; catalysed by Choline kinase alpha (CHKA)
9. Cytidine triphosphate + Phosphorylcholine => CDP-Choline + Pyrophosphate; catalysed by Choline-phosphate cytidylyltransferase A (PCYT1A); EC 2.7.7.15
10. DG(11M3/9D3/0:0) + CDP-Choline => Cytidine monophosphate + PC(11M3/9D3) + Hydrogen Ion; catalysed by Choline/ethanolaminephosphotransferase 1 (CEPT1)

Proteins:
Phosphatidylethanolamine N-methyltransferase (PEMT, Q9UBM1); Phosphatidylserine decarboxylase proenzyme (PISD, Q9UG56); Ethanolamine-phosphate cytidylyltransferase (PCYT2, Q99447); Choline/ethanolaminephosphotransferase 1 (CEPT1, Q9Y6K0); Choline kinase alpha (CHKA, P35790); Choline-phosphate cytidylyltransferase A (PCYT1A, P49585)

Metabolites:
Adenosine diphosphate; Adenosine triphosphate; CDP-Choline; CDP-Ethanolamine; Carbon dioxide; Choline; Cytidine monophosphate; Cytidine triphosphate; DG(11M3/9D3/0:0); Ethanolamine; Hydrogen Ion; O-Phosphoethanolamine; PC(11M3/9D3); PE(11M3/9D3); PE-NMe(11M3/9D3); PE-NMe2(11M3/9D3); PS(11M3/9D3); Phosphorylcholine; Pyrophosphate; S-Adenosylhomocysteine; S-Adenosylmethionine

References:
PMID 19915674, PMID 22791820, PMID 10893425, PMID 24387990, PMID 24387991, PMID 7918629, PMID 9083101, PMID 14702039

Pathway: Phosphatidylcholine Biosynthesis PC(11M3/9D3) (SMP0030289, PW031171)